C1a-C2a:*-*:C1b-C2b; C1b-C2b:*-*:C1a+C1d-C2a+C1d
KEGG reaction class RC03448 (atom-type changes at the reaction centre, the different atoms and the matched atoms)

Substrate-product pairs:
  tert-Amyl alcohol / Isoprenyl alcohol

Reactions:
  tert-Amyl alcohol + NADPH + H+ + Oxygen <=> Isoprenyl alcohol + NADP+ + 2 H2O (R11477)
